# dual oxidase maturation factor 1
KEGG ortholog K17233
Symbol: DUOXA1

Functional classification:
KEGG Orthology (KO) > Brite Hierarchies > Protein families: genetic information processing > Membrane trafficking
Membrane trafficking > Others > NADPH oxidases (Nox) and associated proteins > Nox associated proteins

Genes in model organisms:
Homo sapiens (human): DUOXA1
Mus musculus (house mouse): Duoxa1
Drosophila melanogaster (fruit fly): mol
Caenorhabditis elegans (nematode): doxa-1
Rattus norvegicus (rat): Duoxa1

References:
Grasberger H and Refetoff S. Identification of the maturation factor for dual oxidase. Evolution of an eukaryotic operon equivalent. J Biol Chem 281:18269-72 (2006) PMID:16651268
